succinyl-diaminopimelate desuccinylase
Rhea reaction RHEA:22608 (part 1 of 2)

Enzyme classification: EC 3.5.1.18, succinyl-diaminopimelate desuccinylase
Equation: N-succinyl-(2S,6S)-2,6-diaminopimelate + H2O = (2S,6S)-2,6-diaminopimelate + succinate
Left side:
- N-succinyl-(2S,6S)-2,6-diaminopimelate [N-(3-carboxylatopropionyl)-LL-2,6-diaminopimelate(2−)]: CHEBI:58087; formula C11H16N2O7, charge -2; SMILES [NH3+][C@@H](CCC[C@H](NC(=O)CCC(=O)[O-])C(=O)[O-])C(=O)[O-]
- H2O [water]: CHEBI:15377; formula H2O, charge 0; SMILES O
Right side:
- (2S,6S)-2,6-diaminopimelate [(2S,6S)-2,6-diaminopimelic acid dizwitterion]: CHEBI:57609; formula C7H14N2O4, charge 0; SMILES [NH3+][C@@H](CCC[C@H]([NH3+])C(=O)[O-])C(=O)[O-]
- succinate [succinate(2−)]: CHEBI:30031; formula C4H4O4, charge -2; SMILES O=C([O-])CCC(=O)[O-]
Reaction SMILES (left to right): [NH3+][C@@H](CCC[C@H](NC(=O)CCC(=O)[O-])C(=O)[O-])C(=O)[O-].[H]O[H]>>[NH3+][C@@H](CCC[C@H]([NH3+])C(=O)[O-])C(=O)[O-].O=C([O-])CCC(=O)[O-]
Status: approved, chemically balanced.
Gene Ontology function: GO:0009014 succinyl-diaminopimelate desuccinylase activity
Cross-references: EcoCyc SUCCDIAMINOPIMDESUCC-RXN; MetaCyc SUCCDIAMINOPIMDESUCC-RXN; KEGG R02734

Enzymes curated in Swiss-Prot (397 proteins, 393 organisms):
- Enterococcus faecium (Streptococcus faecium): dapE, Succinyl-diaminopimelate desuccinylase (A0A133CNA8; physiological direction left-to-right; experimental); dapE, Succinyl-diaminopimelate desuccinylase (A0A1S8KJG1; physiological direction left-to-right; experimental; PMID:38740150)
- Escherichia coli (strain K12): dapE, Succinyl-diaminopimelate desuccinylase (P0AED7; experimental; PMID:3276674)
- Haemophilus influenzae (strain ATCC 51907 / DSM 11121 / KW20 / Rd): dapE, Succinyl-diaminopimelate desuccinylase (P44514; physiological direction left-to-right; experimental; PMID:12962500, PMID:18712420, PMID:26186504, PMID:33721990)
- Neisseria meningitidis serogroup B (strain ATCC BAA-335 / MC58): dapE, Succinyl-diaminopimelate desuccinylase (Q9JYL2; physiological direction left-to-right; experimental; PMID:26186504)
- Acidiphilium cryptum (strain JF-5): dapE, Succinyl-diaminopimelate desuccinylase (A5FYQ7; by sequence model)
- Acidithiobacillus ferrooxidans (strain ATCC 23270 / DSM 14882 / CIP 104768 / NCIMB 8455) (Ferrobacillus ferrooxidans (strain ATCC 23270)): dapE, Succinyl-diaminopimelate desuccinylase (B7JBS5; by sequence model)
- Acidithiobacillus ferrooxidans (strain ATCC 53993 / BNL-5-31) (Leptospirillum ferrooxidans (ATCC 53993)): dapE, Succinyl-diaminopimelate desuccinylase (B5ES53; by sequence model)
- Acidovorax ebreus (strain TPSY) (Diaphorobacter sp. (strain TPSY)): dapE, Succinyl-diaminopimelate desuccinylase (B9MJL1; by sequence model)
- Acidovorax sp. (strain JS42): dapE, Succinyl-diaminopimelate desuccinylase (A1W7M0; by sequence model)
- Acinetobacter baumannii (strain AB0057): dapE, Succinyl-diaminopimelate desuccinylase (B7I842; by sequence model)
- Acinetobacter baumannii (strain AB307-0294): dapE, Succinyl-diaminopimelate desuccinylase (B7GXA3; by sequence model)
- Acinetobacter baumannii (strain ACICU): dapE, Succinyl-diaminopimelate desuccinylase (B2HY23; by sequence model)
- Acinetobacter baumannii (strain ATCC 17978 / DSM 105126 / CIP 53.77 / LMG 1025 / NCDC KC755 / 5377): dapE, Succinyl-diaminopimelate desuccinylase (A3M8H2; by sequence model)
- Acinetobacter baumannii (strain AYE): dapE, Succinyl-diaminopimelate desuccinylase (B0V4V8; by sequence model)
- Acinetobacter baumannii (strain SDF): dapE, Succinyl-diaminopimelate desuccinylase (B0VRY3; by sequence model)
- Acinetobacter baylyi (strain ATCC 33305 / BD413 / ADP1): dapE, Succinyl-diaminopimelate desuccinylase (Q6FE14; by sequence model)
- Actinobacillus pleuropneumoniae serotype 3 (strain JL03): dapE, Succinyl-diaminopimelate desuccinylase (B0BTF3; by sequence model)
- Actinobacillus pleuropneumoniae serotype 5b (strain L20): dapE, Succinyl-diaminopimelate desuccinylase (A3N3G9; by sequence model)
- Actinobacillus pleuropneumoniae serotype 7 (strain AP76): dapE, Succinyl-diaminopimelate desuccinylase (B3H2U3; by sequence model)
- Actinobacillus succinogenes (strain ATCC 55618 / DSM 22257 / CCUG 43843 / 130Z): dapE, Succinyl-diaminopimelate desuccinylase (A6VMI0; by sequence model)
- Aeromonas hydrophila subsp. hydrophila (strain ATCC 7966 / DSM 30187 / BCRC 13018 / CCUG 14551 / JCM 1027 / KCTC 2358 / NCIMB 9240 / NCTC 8049): dapE, Succinyl-diaminopimelate desuccinylase (A0KIB5; by sequence model)
- Aeromonas salmonicida (strain A449): dapE, Succinyl-diaminopimelate desuccinylase (A4SPS7; by sequence model)
- Afipia carboxidovorans (strain ATCC 49405 / DSM 1227 / KCTC 32145 / OM5) (Oligotropha carboxidovorans): dapE, Succinyl-diaminopimelate desuccinylase (B6JJP4; by sequence model)
- Agrobacterium fabrum (strain C58 / ATCC 33970) (Agrobacterium tumefaciens (strain C58)): dapE, Succinyl-diaminopimelate desuccinylase (A9CKC4; by sequence model)
- Albidiferax ferrireducens (strain ATCC BAA-621 / DSM 15236 / T118) (Rhodoferax ferrireducens): dapE, Succinyl-diaminopimelate desuccinylase (Q21WT4; by sequence model)
- Alcanivorax borkumensis (strain ATCC 700651 / DSM 11573 / NCIMB 13689 / SK2): dapE, Succinyl-diaminopimelate desuccinylase (Q0VQG3; by sequence model)
- Aliarcobacter butzleri (strain RM4018) (Arcobacter butzleri): dapE, Succinyl-diaminopimelate desuccinylase (A8ETY6; by sequence model)
- Aliivibrio fischeri (strain ATCC 700601 / ES114) (Vibrio fischeri): dapE, Succinyl-diaminopimelate desuccinylase (Q5E3I7; by sequence model)
- Aliivibrio fischeri (strain MJ11) (Vibrio fischeri): dapE, Succinyl-diaminopimelate desuccinylase (B5FGX0; by sequence model)
- Aliivibrio salmonicida (strain LFI1238) (Vibrio salmonicida (strain LFI1238)): dapE, Succinyl-diaminopimelate desuccinylase (B6EJS8; by sequence model)
- Alkalilimnicola ehrlichii (strain ATCC BAA-1101 / DSM 17681 / MLHE-1): dapE, Succinyl-diaminopimelate desuccinylase (Q0A7H5; by sequence model)
- Alteromonas mediterranea (strain DSM 17117 / CIP 110805 / LMG 28347 / Deep ecotype): dapE2, Succinyl-diaminopimelate desuccinylase 2 (B4RSS7; by sequence model); dapE1, Succinyl-diaminopimelate desuccinylase 1 (B4RZS0; by sequence model)
- Anaplasma marginale (strain Florida): dapE, Succinyl-diaminopimelate desuccinylase (B9KHC9; by sequence model)
- Anaplasma marginale (strain St. Maries): dapE, Succinyl-diaminopimelate desuccinylase (Q5P9A2; by sequence model)
- Aromatoleum aromaticum (strain DSM 19018 / LMG 30748 / EbN1) (Azoarcus sp. (strain EbN1)): dapE, Succinyl-diaminopimelate desuccinylase (Q5NYT7; by sequence model)
- Azoarcus olearius: dapE, Succinyl-diaminopimelate desuccinylase (A1K719; by sequence model)
- Azorhizobium caulinodans (strain ATCC 43989 / DSM 5975 / JCM 20966 / LMG 6465 / NBRC 14845 / NCIMB 13405 / ORS 571): dapE, Succinyl-diaminopimelate desuccinylase (A8IMH3; by sequence model)
- Bartonella bacilliformis (strain ATCC 35685 / KC583 / Herrer 020/F12,63): dapE, Succinyl-diaminopimelate desuccinylase (A1UUD2; by sequence model)
- Bartonella henselae (strain ATCC 49882 / DSM 28221 / CCUG 30454 / Houston 1) (Rochalimaea henselae): dapE, Succinyl-diaminopimelate desuccinylase (Q6G567; by sequence model)
- Bartonella quintana (strain Toulouse) (Rochalimaea quintana): dapE, Succinyl-diaminopimelate desuccinylase (Q6G1H9; by sequence model)
- Bartonella tribocorum (strain DSM 28219 / CCUG 45778 / CIP 105476 / IBS 506): dapE, Succinyl-diaminopimelate desuccinylase (A9ILD7; by sequence model)
- Beijerinckia indica subsp. indica (strain ATCC 9039 / DSM 1715 / NCIMB 8712): dapE, Succinyl-diaminopimelate desuccinylase (B2IDW3; by sequence model)
- Blochmanniella floridana: dapE, Succinyl-diaminopimelate desuccinylase (Q7VRT2; by sequence model)
- Blochmanniella pennsylvanica (strain BPEN): dapE, Succinyl-diaminopimelate desuccinylase (Q492F7; by sequence model)
- Bordetella avium (strain 197N): dapE, Succinyl-diaminopimelate desuccinylase (Q2L2J6; by sequence model)
- Bordetella bronchiseptica (strain ATCC BAA-588 / NCTC 13252 / RB50) (Alcaligenes bronchisepticus): dapE, Succinyl-diaminopimelate desuccinylase (Q7WKC6; by sequence model)
- Bordetella parapertussis (strain 12822 / ATCC BAA-587 / NCTC 13253): dapE, Succinyl-diaminopimelate desuccinylase (Q7W8Y3; by sequence model)
- Bordetella pertussis (strain Tohama I / ATCC BAA-589 / NCTC 13251): dapE, Succinyl-diaminopimelate desuccinylase (Q7VXJ5; by sequence model)
- Bordetella petrii (strain ATCC BAA-461 / DSM 12804 / CCUG 43448 / CIP 107267 / Se-1111R): dapE, Succinyl-diaminopimelate desuccinylase (A9IR81; by sequence model)
- Bradyrhizobium diazoefficiens (strain JCM 10833 / BCRC 13528 / IAM 13628 / NBRC 14792 / USDA 110): dapE, Succinyl-diaminopimelate desuccinylase (Q89BP2; by sequence model)
- Bradyrhizobium sp. (strain BTAi1 / ATCC BAA-1182): dapE, Succinyl-diaminopimelate desuccinylase (A5ESQ3; by sequence model)
- Bradyrhizobium sp. (strain ORS 278): dapE, Succinyl-diaminopimelate desuccinylase (A4YLC3; by sequence model)
- Brucella abortus (strain 2308): dapE, Succinyl-diaminopimelate desuccinylase (Q2YJQ6; by sequence model)
- Brucella abortus (strain S19): dapE, Succinyl-diaminopimelate desuccinylase (B2SC17; by sequence model)
- Brucella abortus biovar 1 (strain 9-941): dapE, Succinyl-diaminopimelate desuccinylase (Q576T3; by sequence model)
- Brucella anthropi (strain ATCC 49188 / DSM 6882 / CCUG 24695 / JCM 21032 / LMG 3331 / NBRC 15819 / NCTC 12168 / Alc 37) (Ochrobactrum anthropi): dapE, Succinyl-diaminopimelate desuccinylase (A6WYL3; by sequence model)
- Brucella canis (strain ATCC 23365 / NCTC 10854 / RM-666): dapE, Succinyl-diaminopimelate desuccinylase (A9MCV6; by sequence model)
- Brucella melitensis biotype 1 (strain ATCC 23456 / CCUG 17765 / NCTC 10094 / 16M): dapE, Succinyl-diaminopimelate desuccinylase (Q8YDB0; by sequence model)
- Brucella melitensis biotype 2 (strain ATCC 23457): dapE, Succinyl-diaminopimelate desuccinylase (C0RMH0; by sequence model)
- Brucella ovis (strain ATCC 25840 / 63/290 / NCTC 10512): dapE, Succinyl-diaminopimelate desuccinylase (A5VVT7; by sequence model)
- Brucella suis (strain ATCC 23445 / NCTC 10510): dapE, Succinyl-diaminopimelate desuccinylase (A9WW41; by sequence model)
- Brucella suis biovar 1 (strain 1330): dapE, Succinyl-diaminopimelate desuccinylase (Q8FV22; by sequence model)
- Buchnera aphidicola subsp. Acyrthosiphon pisum (strain 5A): dapE, Succinyl-diaminopimelate desuccinylase (B8D8P7; by sequence model)
- Buchnera aphidicola subsp. Acyrthosiphon pisum (strain APS) (Acyrthosiphon pisum symbiotic bacterium): dapE, Succinyl-diaminopimelate desuccinylase (P57196; by sequence model)
- Buchnera aphidicola subsp. Acyrthosiphon pisum (strain Tuc7): dapE, Succinyl-diaminopimelate desuccinylase (B8D701; by sequence model)
- Buchnera aphidicola subsp. Baizongia pistaciae (strain Bp): dapE, Succinyl-diaminopimelate desuccinylase (Q89AY1; by sequence model)
- Buchnera aphidicola subsp. Cinara cedri (strain Cc): dapE, Succinyl-diaminopimelate desuccinylase (Q058B2; by sequence model)
- Buchnera aphidicola subsp. Schizaphis graminum (strain Sg): dapE, Succinyl-diaminopimelate desuccinylase (Q8KA25; by sequence model)
- Burkholderia ambifaria (strain ATCC BAA-244 / DSM 16087 / CCUG 44356 / LMG 19182 / AMMD) (Burkholderia cepacia (strain AMMD)): dapE, Succinyl-diaminopimelate desuccinylase (Q0BE03; by sequence model)
- Burkholderia ambifaria (strain MC40-6): dapE, Succinyl-diaminopimelate desuccinylase (B1YSH9; by sequence model)
- Burkholderia cenocepacia (strain ATCC BAA-245 / DSM 16553 / LMG 16656 / NCTC 13227 / J2315 / CF5610) (Burkholderia cepacia (strain J2315)): dapE, Succinyl-diaminopimelate desuccinylase (B4ECP3; by sequence model)
- Burkholderia cenocepacia (strain HI2424): dapE, Succinyl-diaminopimelate desuccinylase (A0K8F6; by sequence model)
- Burkholderia lata (strain ATCC 17760 / DSM 23089 / LMG 22485 / NCIMB 9086 / R18194 / 383): dapE, Succinyl-diaminopimelate desuccinylase (Q39F31; by sequence model)
- Burkholderia mallei (strain ATCC 23344): dapE, Succinyl-diaminopimelate desuccinylase (Q62JB1; by sequence model)
- Burkholderia mallei (strain NCTC 10229): dapE, Succinyl-diaminopimelate desuccinylase (A2SB58; by sequence model)
- Burkholderia mallei (strain NCTC 10247): dapE, Succinyl-diaminopimelate desuccinylase (A3MKV8; by sequence model)
- Burkholderia mallei (strain SAVP1): dapE, Succinyl-diaminopimelate desuccinylase (A1V584; by sequence model)
- Burkholderia multivorans (strain ATCC 17616 / 249): dapE, Succinyl-diaminopimelate desuccinylase (A9AHS8; by sequence model)
- Burkholderia orbicola (strain AU 1054): dapE, Succinyl-diaminopimelate desuccinylase (Q1BHJ5; by sequence model)
- Burkholderia orbicola (strain MC0-3): dapE, Succinyl-diaminopimelate desuccinylase (B1JUG2; by sequence model)
- Burkholderia pseudomallei (strain 1106a): dapE, Succinyl-diaminopimelate desuccinylase (A3NWP5; by sequence model)
- Burkholderia pseudomallei (strain 1710b): dapE, Succinyl-diaminopimelate desuccinylase (Q3JR15; by sequence model)
- Burkholderia pseudomallei (strain 668): dapE, Succinyl-diaminopimelate desuccinylase (A3NAW2; by sequence model)
- Burkholderia pseudomallei (strain K96243): dapE, Succinyl-diaminopimelate desuccinylase (Q63T00; by sequence model)
- Burkholderia thailandensis (strain ATCC 700388 / DSM 13276 / CCUG 48851 / CIP 106301 / E264): dapE, Succinyl-diaminopimelate desuccinylase (Q2SX11; by sequence model)
- Burkholderia vietnamiensis (strain G4 / LMG 22486) (Burkholderia cepacia (strain R1808)): dapE, Succinyl-diaminopimelate desuccinylase (A4JF88; by sequence model)
- Campylobacter concisus (strain 13826): dapE, Succinyl-diaminopimelate desuccinylase (A7ZFC1; by sequence model)
- Campylobacter curvus (strain 525.92): dapE, Succinyl-diaminopimelate desuccinylase (A7GX37; by sequence model)
- Campylobacter fetus subsp. fetus (strain 82-40): dapE, Succinyl-diaminopimelate desuccinylase (A0RNM0; by sequence model)
- Campylobacter hominis (strain ATCC BAA-381 / DSM 21671 / CCUG 45161 / LMG 19568 / NCTC 13146 / CH001A): dapE, Succinyl-diaminopimelate desuccinylase (A7I005; by sequence model)
- Campylobacter jejuni (strain RM1221): dapE, Succinyl-diaminopimelate desuccinylase (Q5HU53; by sequence model)
- Campylobacter jejuni subsp. doylei (strain ATCC BAA-1458 / RM4099 / 269.97): dapE, Succinyl-diaminopimelate desuccinylase (A7H2V9; by sequence model)
- Campylobacter jejuni subsp. jejuni serotype O:2 (strain ATCC 700819 / NCTC 11168): dapE, Succinyl-diaminopimelate desuccinylase (Q0P9K4; by sequence model)
- Campylobacter jejuni subsp. jejuni serotype O:23/36 (strain 81-176): dapE, Succinyl-diaminopimelate desuccinylase (A1W038; by sequence model)
- Campylobacter jejuni subsp. jejuni serotype O:6 (strain 81116 / NCTC 11828): dapE, Succinyl-diaminopimelate desuccinylase (A8FMA1; by sequence model)
- Campylobacter lari (strain RM2100 / D67 / ATCC BAA-1060): dapE, Succinyl-diaminopimelate desuccinylase (B9KD35; by sequence model)
- Caulobacter sp. (strain K31): dapE, Succinyl-diaminopimelate desuccinylase (B0T134; by sequence model)
- Caulobacter vibrioides (strain ATCC 19089 / CIP 103742 / CB 15) (Caulobacter crescentus): dapE, Succinyl-diaminopimelate desuccinylase (Q9ABF3; by sequence model)
- Caulobacter vibrioides (strain NA1000 / CB15N) (Caulobacter crescentus): dapE, Succinyl-diaminopimelate desuccinylase (B8GYE7; by sequence model)
- Cellvibrio japonicus (strain Ueda107) (Pseudomonas fluorescens subsp. cellulosa): dapE, Succinyl-diaminopimelate desuccinylase (B3PBB9; by sequence model)
- Cereibacter sphaeroides (strain ATCC 17023 / DSM 158 / JCM 6121 / CCUG 31486 / LMG 2827 / NBRC 12203 / NCIMB 8253 / ATH 2.4.1.) (Rhodobacter sphaeroides): dapE, Succinyl-diaminopimelate desuccinylase (Q3IYS2; by sequence model)
- Cereibacter sphaeroides (strain ATCC 17025 / ATH 2.4.3) (Rhodobacter sphaeroides): dapE, Succinyl-diaminopimelate desuccinylase (A4WNJ6; by sequence model)
- Cereibacter sphaeroides (strain ATCC 17029 / ATH 2.4.9) (Rhodobacter sphaeroides): dapE, Succinyl-diaminopimelate desuccinylase (A3PNH5; by sequence model)
- Cereibacter sphaeroides (strain KD131 / KCTC 12085) (Rhodobacter sphaeroides): dapE, Succinyl-diaminopimelate desuccinylase (B9KP62; by sequence model)
- Chelativorans sp. (strain BNC1): dapE, Succinyl-diaminopimelate desuccinylase (Q11LD2; by sequence model)
- Chromobacterium violaceum (strain ATCC 12472 / DSM 30191 / JCM 1249 / CCUG 213 / NBRC 12614 / NCIMB 9131 / NCTC 9757 / MK): dapE, Succinyl-diaminopimelate desuccinylase (Q7NY19; by sequence model)
- Chromohalobacter israelensis (strain ATCC BAA-138 / DSM 3043 / CIP 106854 / NCIMB 13768 / 1H11) (Chromohalobacter salexigens): dapE, Succinyl-diaminopimelate desuccinylase (Q1R039; by sequence model)
- Citrobacter koseri (strain ATCC BAA-895 / CDC 4225-83 / SGSC4696): dapE, Succinyl-diaminopimelate desuccinylase (A8ADB6; by sequence model)
- Colwellia psychrerythraea (strain 34H / ATCC BAA-681) (Vibrio psychroerythus): dapE, Succinyl-diaminopimelate desuccinylase (Q47Z95; by sequence model)
- Corynebacterium glutamicum (strain ATCC 13032 / DSM 20300 / JCM 1318 / BCRC 11384 / CCUG 27702 / LMG 3730 / NBRC 12168 / NCIMB 10025 / NRRL B-2784 / 534): dapE, Succinyl-diaminopimelate desuccinylase (Q59284)
- Coxiella burnetii (strain CbuG_Q212) (Coxiella burnetii (strain Q212)): dapE, Succinyl-diaminopimelate desuccinylase (B6J120; by sequence model)
- Coxiella burnetii (strain CbuK_Q154) (Coxiella burnetii (strain Q154)): dapE, Succinyl-diaminopimelate desuccinylase (B6J929; by sequence model)
- Coxiella burnetii (strain Dugway 5J108-111): dapE, Succinyl-diaminopimelate desuccinylase (A9KC82; by sequence model)
- Coxiella burnetii (strain RSA 331 / Henzerling II): dapE, Succinyl-diaminopimelate desuccinylase (A9NCE9; by sequence model)
- Coxiella burnetii (strain RSA 493 / Nine Mile phase I): dapE, Succinyl-diaminopimelate desuccinylase (Q83DN2; by sequence model)
- Cronobacter sakazakii (strain ATCC BAA-894) (Enterobacter sakazakii): dapE, Succinyl-diaminopimelate desuccinylase (A7ML10; by sequence model)
- Cupriavidus metallidurans (strain ATCC 43123 / DSM 2839 / NBRC 102507 / CH34) (Ralstonia metallidurans): dapE, Succinyl-diaminopimelate desuccinylase (Q1LNH3; by sequence model)
- Cupriavidus necator (strain ATCC 17699 / DSM 428 / KCTC 22496 / NCIMB 10442 / H16 / Stanier 337) (Ralstonia eutropha): dapE, Succinyl-diaminopimelate desuccinylase (Q0KA02; by sequence model)
- Cupriavidus pinatubonensis (strain JMP 134 / LMG 1197) (Cupriavidus necator (strain JMP 134)): dapE, Succinyl-diaminopimelate desuccinylase (Q470C3; by sequence model)
- Cupriavidus taiwanensis (strain DSM 17343 / BCRC 17206 / CCUG 44338 / CIP 107171 / LMG 19424 / R1) (Ralstonia taiwanensis (strain LMG 19424)): dapE, Succinyl-diaminopimelate desuccinylase (B3R2D1; by sequence model)
- Dechloromonas aromatica (strain RCB): dapE, Succinyl-diaminopimelate desuccinylase (Q47FB0; by sequence model)
- Delftia acidovorans (strain DSM 14801 / SPH-1): dapE, Succinyl-diaminopimelate desuccinylase (A9BZY6; by sequence model)
- Dinoroseobacter shibae (strain DSM 16493 / NCIMB 14021 / DFL 12): dapE, Succinyl-diaminopimelate desuccinylase (A8LJT5; by sequence model)
- Ectopseudomonas mendocina (strain ymp) (Pseudomonas mendocina): dapE, Succinyl-diaminopimelate desuccinylase (A4XWV4; by sequence model)
- Ehrlichia canis (strain Jake): dapE, Succinyl-diaminopimelate desuccinylase (Q3YT10; by sequence model)
- Ehrlichia chaffeensis (strain ATCC CRL-10679 / Arkansas): dapE, Succinyl-diaminopimelate desuccinylase (Q2GHW1; by sequence model)
- Ehrlichia ruminantium (strain Gardel): dapE, Succinyl-diaminopimelate desuccinylase (Q5FFA0; by sequence model)
- Ehrlichia ruminantium (strain Welgevonden): dapE, Succinyl-diaminopimelate desuccinylase (Q5HC82; by sequence model)
- Enterobacter sp. (strain 638): dapE, Succinyl-diaminopimelate desuccinylase (A4WD51; by sequence model)
- Erwinia tasmaniensis (strain DSM 17950 / CFBP 7177 / CIP 109463 / NCPPB 4357 / Et1/99): dapE, Succinyl-diaminopimelate desuccinylase (B2VE50; by sequence model)
- Erythrobacter litoralis (strain HTCC2594): dapE, Succinyl-diaminopimelate desuccinylase (Q2N7X8; by sequence model)
- Escherichia coli (strain 55989 / EAEC): dapE, Succinyl-diaminopimelate desuccinylase (B7LCK7; by sequence model)
- Escherichia coli (strain ATCC 8739 / DSM 1576 / NBRC 3972 / NCIMB 8545 / WDCM 00012 / Crooks): dapE, Succinyl-diaminopimelate desuccinylase (B1IWI8; by sequence model)
- Escherichia coli (strain K12 / DH10B): dapE, Succinyl-diaminopimelate desuccinylase (B1XAE3; by sequence model)
- Escherichia coli (strain K12 / MC4100 / BW2952): dapE, Succinyl-diaminopimelate desuccinylase (C4ZX46; by sequence model)
- Escherichia coli (strain SE11): dapE, Succinyl-diaminopimelate desuccinylase (B6I539; by sequence model)
- Escherichia coli (strain SMS-3-5 / SECEC): dapE, Succinyl-diaminopimelate desuccinylase (B1LNC1; by sequence model)
- Escherichia coli (strain UTI89 / UPEC): dapE, Succinyl-diaminopimelate desuccinylase (Q1R8Q6; by sequence model)
- Escherichia coli O127:H6 (strain E2348/69 / EPEC): dapE, Succinyl-diaminopimelate desuccinylase (B7UGM1; by sequence model)
- Escherichia coli O139:H28 (strain E24377A / ETEC): dapE, Succinyl-diaminopimelate desuccinylase (A7ZPR5; by sequence model)
- Escherichia coli O157:H7: dapE, Succinyl-diaminopimelate desuccinylase (Q8XBE0; by sequence model)
- Escherichia coli O157:H7 (strain EC4115 / EHEC): dapE, Succinyl-diaminopimelate desuccinylase (B5Z008; by sequence model)
- Escherichia coli O17:K52:H18 (strain UMN026 / ExPEC): dapE, Succinyl-diaminopimelate desuccinylase (B7N653; by sequence model)
- Escherichia coli O1:K1 / APEC: dapE, Succinyl-diaminopimelate desuccinylase (A1ADX7; by sequence model)
- Escherichia coli O45:K1 (strain S88 / ExPEC): dapE, Succinyl-diaminopimelate desuccinylase (B7MHW4; by sequence model)
- Escherichia coli O6:H1 (strain CFT073 / ATCC 700928 / UPEC): dapE, Succinyl-diaminopimelate desuccinylase (Q8FF82; by sequence model)
- Escherichia coli O6:K15:H31 (strain 536 / UPEC): dapE, Succinyl-diaminopimelate desuccinylase (Q0TF05; by sequence model)
- Escherichia coli O7:K1 (strain IAI39 / ExPEC): dapE, Succinyl-diaminopimelate desuccinylase (B7NQK9; by sequence model)
- Escherichia coli O8 (strain IAI1): dapE, Succinyl-diaminopimelate desuccinylase (B7M7H2; by sequence model)
- Escherichia coli O9:H4 (strain HS): dapE, Succinyl-diaminopimelate desuccinylase (A8A2W3; by sequence model)
- Escherichia fergusonii (strain ATCC 35469 / DSM 13698 / CCUG 18766 / IAM 14443 / JCM 21226 / LMG 7866 / NBRC 102419 / NCTC 12128 / CDC 0568-73): dapE, Succinyl-diaminopimelate desuccinylase (B7LKH0; by sequence model)
- Gillisella ampelina (strain ATCC BAA-846 / DSM 112012 / S4) (Agrobacterium vitis): dapE, Succinyl-diaminopimelate desuccinylase (B9JZL9; by sequence model)
- Glaesserella parasuis serovar 5 (strain SH0165) (Haemophilus parasuis): dapE, Succinyl-diaminopimelate desuccinylase (B8F824; by sequence model)
- Gluconacetobacter diazotrophicus (strain ATCC 49037 / DSM 5601 / CCUG 37298 / CIP 103539 / LMG 7603 / PAl5): dapE, Succinyl-diaminopimelate desuccinylase (A9HKR2; by sequence model)
- Gluconobacter oxydans (strain 621H) (Gluconobacter suboxydans): dapE, Succinyl-diaminopimelate desuccinylase (Q5FPX5; by sequence model)
- Granulibacter bethesdensis (strain ATCC BAA-1260 / CGDNIH1): dapE, Succinyl-diaminopimelate desuccinylase (Q0BUB7; by sequence model)
- Haemophilus ducreyi (strain 35000HP / ATCC 700724): dapE, Succinyl-diaminopimelate desuccinylase (Q7VNB3; by sequence model)
- Haemophilus influenzae (strain 86-028NP): dapE, Succinyl-diaminopimelate desuccinylase (Q4QP83; by sequence model)
- Haemophilus influenzae (strain PittEE): dapE, Succinyl-diaminopimelate desuccinylase (A5UB44; by sequence model)
- Haemophilus influenzae (strain PittGG): dapE, Succinyl-diaminopimelate desuccinylase (A5UFQ7; by sequence model)
- Hahella chejuensis (strain KCTC 2396): dapE, Succinyl-diaminopimelate desuccinylase (Q2SBP0; by sequence model)
- Halorhodospira halophila (strain DSM 244 / SL1) (Ectothiorhodospira halophila (strain DSM 244 / SL1)): dapE, Succinyl-diaminopimelate desuccinylase (A1WX26; by sequence model)
- Helicobacter acinonychis (strain Sheeba): dapE, Succinyl-diaminopimelate desuccinylase (Q17VU8; by sequence model)
- Helicobacter hepaticus (strain ATCC 51449 / 3B1): dapE, Succinyl-diaminopimelate desuccinylase (Q7VF72; by sequence model)
- Helicobacter pylori (strain ATCC 700392 / 26695) (Campylobacter pylori): dapE, Succinyl-diaminopimelate desuccinylase (O25002; by sequence model)
- Helicobacter pylori (strain DSM 105292 / G27): dapE, Succinyl-diaminopimelate desuccinylase (B5Z9Y1; by sequence model)
- Helicobacter pylori (strain HPAG1): dapE, Succinyl-diaminopimelate desuccinylase (Q1CUU2; by sequence model)
- Helicobacter pylori (strain J99 / ATCC 700824) (Campylobacter pylori J99): dapE, Succinyl-diaminopimelate desuccinylase (Q9ZMM0; by sequence model)
- Helicobacter pylori (strain P12): dapE, Succinyl-diaminopimelate desuccinylase (B6JKE4; by sequence model)
- Helicobacter pylori (strain Shi470): dapE, Succinyl-diaminopimelate desuccinylase (B2US41; by sequence model)
- Herminiimonas arsenicoxydans: dapE, Succinyl-diaminopimelate desuccinylase (A4G4Q7; by sequence model)
- Histophilus somni (strain 129Pt) (Haemophilus somnus): dapE, Succinyl-diaminopimelate desuccinylase (Q0I1X3; by sequence model)
- Histophilus somni (strain 2336) (Haemophilus somnus): dapE, Succinyl-diaminopimelate desuccinylase (B0UT10; by sequence model)
- Hydrogenovibrio crunogenus (strain DSM 25203 / XCL-2) (Thiomicrospira crunogena): dapE, Succinyl-diaminopimelate desuccinylase (Q31G37; by sequence model)
- Idiomarina loihiensis (strain ATCC BAA-735 / DSM 15497 / L2-TR): dapE, Succinyl-diaminopimelate desuccinylase (Q5QTZ3; by sequence model)
- Jannaschia sp. (strain CCS1): dapE, Succinyl-diaminopimelate desuccinylase (Q28VJ1; by sequence model)
- Janthinobacterium sp. (strain Marseille) (Minibacterium massiliensis): dapE, Succinyl-diaminopimelate desuccinylase (A6SZR5; by sequence model)
- Klebsiella pneumoniae subsp. pneumoniae (strain ATCC 700721 / MGH 78578): dapE, Succinyl-diaminopimelate desuccinylase (A6TC94; by sequence model)
- Klebsiella variicola (strain 342) (Klebsiella pneumoniae): dapE, Succinyl-diaminopimelate desuccinylase (B5XVN4; by sequence model)
- Laribacter hongkongensis (strain HLHK9): dapE, Succinyl-diaminopimelate desuccinylase (C1D8X7; by sequence model)
- Legionella pneumophila (strain Corby): dapE, Succinyl-diaminopimelate desuccinylase (A5IG28; by sequence model)
- Legionella pneumophila (strain Lens): dapE, Succinyl-diaminopimelate desuccinylase (Q5WY21; by sequence model)
- Legionella pneumophila (strain Paris): dapE, Succinyl-diaminopimelate desuccinylase (Q5X6L7; by sequence model)
- Legionella pneumophila subsp. pneumophila (strain Philadelphia 1 / ATCC 33152 / DSM 7513): dapE, Succinyl-diaminopimelate desuccinylase (Q5ZX46; by sequence model)
- Leptothrix cholodnii (strain ATCC 51168 / LMG 8142 / SP-6) (Leptothrix discophora (strain SP-6)): dapE, Succinyl-diaminopimelate desuccinylase (B1Y6E7; by sequence model)
- Magnetococcus marinus (strain ATCC BAA-1437 / JCM 17883 / MC-1): dapE, Succinyl-diaminopimelate desuccinylase (A0L3N2; by sequence model)
- Mannheimia succiniciproducens (strain KCTC 0769BP / MBEL55E): dapE, Succinyl-diaminopimelate desuccinylase (Q65US9; by sequence model)
- Maricaulis maris (strain MCS10) (Caulobacter maris): dapE, Succinyl-diaminopimelate desuccinylase (Q0ASJ5; by sequence model)
- Marinobacter nauticus (strain ATCC 700491 / DSM 11845 / VT8) (Marinobacter aquaeolei): dapE, Succinyl-diaminopimelate desuccinylase (A1U3R0; by sequence model)
- Marinomonas sp. (strain MWYL1): dapE, Succinyl-diaminopimelate desuccinylase (A6VUR6; by sequence model)
- Mesorhizobium japonicum (strain LMG 29417 / CECT 9101 / MAFF 303099) (Mesorhizobium loti (strain MAFF 303099)): dapE, Succinyl-diaminopimelate desuccinylase (Q98D57; by sequence model)
